MNXR191045: Fatty acid synthase n C100

Reaction: decanoate (MNXM1043) + CO2 (MNXM13) + 2 NADP(+) (MNXM5) + CoA (MNXM727276) + H2O (WATER) = malonyl-CoA (MNXM1106093) + 3 H(+) (MNXM1) + 2 NADPH (MNXM738702) + octanoate (MNXM750)
Mass and charge balanced.
Compounds:
- decanoate (MNXM1043; chebi:27689), C10H19O2, charge -1, SMILES CCCCCCCCCC(=O)[O-]
- CO2 (MNXM13; chebi:16526), CO2, charge 0, SMILES O=C=O
- NADP(+) (MNXM5; chebi:58349), C21H25N7O17P3, charge -3, SMILES NC(=O)C1=CC=C[N+]([C@@H]2O[C@H](COP(=O)([O-])OP(=O)([O-])OC[C@H]3O[C@@H](N4C=NC5=C4N=CN=C5N)[C@H](OP(=O)([O-])[O-])[C@@H]3O)[C@@H](O)[C@H]2O)=C1
- CoA (MNXM727276; chebi:57287), C21H32N7O16P3S, charge -4, SMILES CC(C)(COP(=O)([O-])OP(=O)([O-])OC[C@H]1O[C@@H](N2C=NC3=C2N=CN=C3N)[C@H](O)[C@@H]1OP(=O)([O-])[O-])[C@@H](O)C(=O)NCCC(=O)NCCS
- H2O (WATER; mnx:WATER), H2O, charge 0, SMILES [H]O[H]
- malonyl-CoA (MNXM1106093; chebi:57384), C24H33N7O19P3S, charge -5, SMILES CC(C)(COP(=O)([O-])OP(=O)([O-])OC[C@H]1O[C@@H](N2C=NC3=C2N=CN=C3N)[C@H](O)[C@@H]1OP(=O)([O-])[O-])[C@@H](O)C(=O)NCCC(=O)NCCSC(=O)CC(=O)[O-]
- H(+) (MNXM1; mnx:PROTON), H, charge 1, SMILES [H+]
- NADPH (MNXM738702; chebi:57783), C21H26N7O17P3, charge -4, SMILES NC(=O)C1=CN([C@@H]2O[C@H](COP(=O)([O-])OP(=O)([O-])OC[C@H]3O[C@@H](N4C=NC5=C4N=CN=C5N)[C@H](OP(=O)([O-])[O-])[C@@H]3O)[C@@H](O)[C@H]2O)C=CC1
- octanoate (MNXM750; chebi:25646), C8H15O2, charge -1, SMILES CCCCCCCC(=O)[O-]
EC numbers: 2.3.1.85 (fatty-acid synthase system)

The same reaction in each source database:
- BiGG FAS100 (Fatty acid synthase n C100): CO2 CO2 + Coenzyme A + Decanoate (n-C10:0) + H2O H2O + 2 Nicotinamide adenine dinucleotide phosphate = 3 H+ + Malonyl CoA C24H33N7O19P3S + 2 Nicotinamide adenine dinucleotide phosphate - reduced + Octanoate (n-C8:0)
- ModelSEED rxn09443 (fatty acid synthase (n-C10:0); FAS100): 2 NADPH + 3 H+ + Malonyl-CoA + octanoate = H2O + 2 NADP + CoA + CO2 + Decanoate
